PIP5K1A (phosphatidylinositol-4-phosphate 5-kinase, type I, alpha)
Signalling relations curated in SPIKE. Organism: Homo sapiens.

Interacts with: CADPS (IP) [PMID 16169070]; BTK [PMID 15046600]; ARF6 (IP) [PMID 16189514]; DVL1 [PMID 18772438]; ARF1 (IP) [PMID 16189514]; ARF5 (IP) [PMID 16189514]; TEC [PMID 14614854]